A human disease entry

Genes:
OTC (ornithine transcarbamylase)

Pathways:
Arginine biosynthesis (hsa00220)

Networks:
Urea cycle (nt06010)

Drugs:
Sodium phenylbutyrate

This disease is Ornithine transcarbamylase deficiency.
KEGG disease H00187
Category: Inherited metabolic disorder

Ornithine transcarbamylase deficiency, the most common urea cycle defect, results in failure to thrive, hypotonia, seizures and mental retardation.

Parent group:
Primary hyperammonemia (Urea cycle disorders)

Classification:
Human diseases in ICD-11 classification > 05 Endocrine, nutritional or metabolic diseases > Metabolic disorders > Inborn errors of metabolism > 5C50  Inborn errors of amino acid or other organic acid metabolism
Pathway-based classification of diseases > Amino acid metabolism > nt06010  Urea cycle

Cross-references:
ICD-11: 5C50.9 5C50.AY
MeSH: D020163
OMIM: 311250

References:
Gropman AL et al. Neurological implications of urea cycle disorders. J Inherit Metab Dis 30:865-79 (2007) doi:10.1007/s10545-007-0709-5
Gordon N. Ornithine transcarbamylase deficiency: a urea cycle defect. Eur J Paediatr Neurol 7:115-21 (2003) doi:10.1016/S1090-3798(03)00040-0
Butterworth RF. Evidence for forebrain cholinergic neuronal loss in congenital ornithine transcarbamylase deficiency. Metab Brain Dis 15:83-91 (2000) doi:10.1023/A:1011165819480
